# IPMK
Organism: Homo sapiens
Identifier: Q8NFU5
Protein name: Inositol polyphosphate multikinase

Regulation collected from pathway and interaction resources:
FOXP3 (Forkhead box protein P3) regulates transcription of IPMK [HTRIdb; PMID 20554955]
hsa-miR-17-5p targets the mRNA of IPMK [miRTarBase; PMID 35986866]

Intercellular roles and location: intracellular